Butyrate-induced histone acetylation
Homo sapiens pathway, WikiPathways WP2366
Classified as: classic metabolic pathway

Metabolism of butyrate is suggested to be an energy source for histone acetylation.

Interactions:
- Butyrate is converted to Butyrate
- Butyrate is converted to Butyrate [mitochondria]
- Butyrate leads to Acetylated histone [nucleus]
- Butyrate [mitochondria] is converted to Acetyl CoA [mitochondria]
- Acetyl CoA [mitochondria] is converted to Citrate [mitochondria]
- Citrate [mitochondria] <=> Citrate
- Citrate is converted to Acetyl CoA
- Acetyl CoA leads to [Lipid biosynthesis]
- Acetyl CoA leads to Acetylated histone [nucleus]
- Glucose leads to AKT (AKT1)
- AKT (AKT1) leads to ACL (ACLY)
- Butyrate inhibits HDACs (PMID 12840228)

Genes and proteins (2): ACLY, AKT1

Metabolites: Butyrate (CHEBI:17968), Glucose (CHEBI:17634), Acetyl CoA (CHEBI:15351), Citrate (CHEBI:35808)

Linked pathways: TCA cycle; Lipid biosynthesis
Diagram labels: Beta oxidation
References:
- Donohoe DR et al. (2012) The Warburg Effect Dictates the Mechanism of Butyrate-Mediated Histone Acetylation and Cell Proliferation. Mol Cell. PMID 23063526
- Davie JR (2003) Inhibition of histone deacetylase activity by butyrate. J Nutr. PMID 12840228